Organism: Rattus norvegicus
Source: miRTarBase
Content: experimentally tested microRNA to target interactions; genes are those of the organism named

Repressed targets with strong evidence (1):
- Ch25h (cholesterol 25-hydroxylase): Luciferase reporter assay, Western blotting, qRT-PCR, ELISA; PMID 34149433

microRNA: rno-miR-10a-3p
